Xylulose
Homo sapiens, Comparative Toxicogenomics Database, MeSH D014996

Interactions in context:
- [DCXR protein co-treated with NADP] results in increased reduction of Xylulose (PMID 28595002)
- [DCXR protein co-treated with NAD] results in increased reduction of Xylulose (PMID 28595002)
- DCXR protein results in increased metabolism of Xylulose (PMID 28595002)
- [DCXR protein results in increased metabolism of Xylulose] which results in increased chemical synthesis of Xylitol (PMID 28595002)
